(3S)-hydroxytetradecanoyl-CoA = (2E)-tetradecenoyl-CoA + H2O
Rhea reaction RHEA:31171

Left side:
- (3S)-hydroxytetradecanoyl-CoA [(S)-3-hydroxytetradecanoyl-CoA(4−)]: CHEBI:62614; formula C35H58N7O18P3S, charge -4; SMILES CCCCCCCCCCC[C@H](O)CC(=O)SCCNC(=O)CCNC(=O)[C@H](O)C(C)(C)COP(=O)([O-])OP(=O)([O-])OC[C@H]1O[C@@H](n2cnc3c(N)ncnc32)[C@H](O)[C@@H]1OP(=O)([O-])[O-]
Right side:
- (2E)-tetradecenoyl-CoA [trans-tetradec-2-enoyl-CoA(4−)]: CHEBI:61405; formula C35H56N7O17P3S, charge -4; SMILES CCCCCCCCCCC/C=C/C(=O)SCCNC(=O)CCNC(=O)[C@H](O)C(C)(C)COP(=O)([O-])OP(=O)([O-])OC[C@H]1O[C@@H](n2cnc3c(N)ncnc32)[C@H](O)[C@@H]1OP(=O)([O-])[O-]
- H2O [water]: CHEBI:15377; formula H2O, charge 0; SMILES O
Reaction SMILES (left to right): CCCCCCCCCCC[C@H](O)CC(=O)SCCNC(=O)CCNC(=O)[C@H](O)C(C)(C)COP(=O)([O-])OP(=O)([O-])OC[C@H]1O[C@@H](N2C=NC3=C2N=CN=C3N)[C@H](O)[C@@H]1OP(=O)([O-])[O-]>>CCCCCCCCCCC/C=C/C(=O)SCCNC(=O)CCNC(=O)[C@H](O)C(C)(C)COP(=O)([O-])OP(=O)([O-])OC[C@H]1O[C@@H](N2C=NC3=C(N)N=CN=C32)[C@H](O)[C@@H]1OP(=O)([O-])[O-].[H]O[H]
Status: approved, chemically balanced.
Gene Ontology function: GO:0018812 3-hydroxyacyl-CoA dehydratase activity
Cross-references: Reactome R-HSA-77277.4; KEGG R04740; MetaCyc RXN-14273
Specific form of: a long-chain (3S)-3-hydroxy fatty acyl-CoA = a long-chain (2E)-enoyl-CoA + H2O (RHEA:78915)

Enzymes curated in Swiss-Prot (6 proteins, 5 organisms):
- Arabidopsis thaliana (Mouse-ear cress): MFP2, Peroxisomal fatty acid beta-oxidation multifunctional protein MFP2 (Q9ZPI5; physiological direction right-to-left; experimental; PMID:20463021); AIM1, Peroxisomal fatty acid beta-oxidation multifunctional protein AIM1 (Q9ZPI6; physiological direction right-to-left; experimental; PMID:20463021)
- Homo sapiens (Human): HADHA, Trifunctional enzyme subunit alpha, mitochondrial (P40939; physiological direction right-to-left; curator inference; PMID:1550553, PMID:8135828, PMID:8163672)
- Mus musculus (Mouse): Hadha, Trifunctional enzyme subunit alpha, mitochondrial (Q8BMS1; physiological direction right-to-left; by similarity)
- Rattus norvegicus (Rat): Hadha, Trifunctional enzyme subunit alpha, mitochondrial (Q64428; physiological direction right-to-left; by similarity)
- Sus scrofa (Pig): HADHA, Trifunctional enzyme subunit alpha, mitochondrial (Q29554; physiological direction right-to-left; by similarity)

Literature: PMID:20463021
